# Amitriptyline (INN)
KEGG drug D07448
Also called: Laroxyl (TN)

[Properties]
Formula: C20H23N
Exact mass: 277.1831
Mol weight: 277.40

[Efficacy]
Antidepressant

[Targets]
SLC6A4 (HTT)
SLC6A2 (NAT1)

[Pathways of the targets]
Synaptic vesicle cycle (hsa04721)
Serotonergic synapse (hsa04726)

[Metabolism]
Enzyme: CYP2D6; CYP1A2, CYP3A4, CYP2C19

[Class]
Neuropsychiatric agent
DG01730  Non-selective monoamine reuptake inhibitor
DG01728  Tricyclic antidepressant
Metabolizing enzyme substrate
DG01892  CYP1A2 substrate
DG01639  CYP2C19 substrate
DG01644  CYP2D6 substrate
DG01633  CYP3A/CYP3A4 substrate
DG02913  CYP3A4 substrate

[Classification]
Anatomical Therapeutic Chemical (ATC) classification > N NERVOUS SYSTEM > N06 PSYCHOANALEPTICS > N06A ANTIDEPRESSANTS > N06AA Non-selective monoamine reuptake inhibitors > N06AA09 Amitriptyline
Drug groups > Neuropsychiatric agent > DG01730  Non-selective monoamine reuptake inhibitor > DG00934  Amitriptyline
Drug groups > Neuropsychiatric agent > DG01728  Tricyclic antidepressant > DG00934  Amitriptyline
Drug groups > Metabolizing enzyme substrate > DG01892  CYP1A2 substrate > DG00934  Amitriptyline
Drug groups > Metabolizing enzyme substrate > DG01639  CYP2C19 substrate > DG00934  Amitriptyline
Drug groups > Metabolizing enzyme substrate > DG01644  CYP2D6 substrate > DG00934  Amitriptyline
Drug groups > Metabolizing enzyme substrate > DG01633  CYP3A/CYP3A4 substrate > DG02913  CYP3A4 substrate > DG00934  Amitriptyline
Target-based classification of drugs > Transporters > Solute carrier family > SLC6 > SLC6A2 (NAT1)
Target-based classification of drugs > Transporters > Solute carrier family > SLC6 > SLC6A4 (HTT)
Drug metabolizing enzymes and transporters [br08309.html] > Drug metabolizing enzymes

[Comment]
Same as: C06824
ATC code: N06AA09
Chemical structure group: DG00934
Product (DG00934): D00809<JP/US>

[Cross-references]
CAS: 50-48-6
PubChem: 51091779
ChEBI: 2666
PDB-CCD: TP0[PDBj]
LigandBox: D07448
J-GLOBAL: J4.103C
